Receptor: HTR1A
Organism: Homo sapiens
Protein name: 5-hydroxytryptamine receptor 1A

Ligands in cell-cell communication lists:
TPH1 (Tryptophan 5-hydroxylase 1): listed by CellTalkDB, HPMR (via LIANA), LIANA consensus, LRdb, NicheNet v1, NicheNet v2, OmniPath ligrecextra, iTALK; stimulation; PMID 32196115, 10953292
DDC (Aromatic-L-amino-acid decarboxylase): listed by OmniPath ligrecextra, Pavlicev 2017
Serotonin: listed by MEBOCOST, MetaLinksDB; metabolite receptor; metabolite activation; metabolite binding; score 999; PMID 16251523
(-)-Morphine: listed by MetaLinksDB; metabolite binding; score 499
2-Arachidonyl Glycerol ether: listed by MetaLinksDB; metabolite binding; score 205
5-HT (made or released through TPH1+SLC18A1): listed by CellPhoneDB v5; Signaling by Serotonin; ligand-receptor
5-HT (made or released through TPH1+SLC18A2): listed by CellPhoneDB v5; Signaling by Serotonin; ligand-receptor
5-HT (made or released through TPH1+SLC6A4): listed by CellPhoneDB v5; Signaling by Serotonin; ligand-receptor
5-HT (made or released through TPH2+SLC18A1): listed by CellPhoneDB v5; Signaling by Serotonin; ligand-receptor
5-HT (made or released through TPH2+SLC18A2): listed by CellPhoneDB v5; Signaling by Serotonin; ligand-receptor
5-HT (made or released through TPH2+SLC6A4): listed by CellPhoneDB v5; Signaling by Serotonin; ligand-receptor
5-HT-DOPA (made or released through DDC): listed by CellChatDB v2; SerotoninDopamin signalling; non-protein signaling
5HT (made or released through TPH1+TPH2+DDC+SLC18A1+SLC18A2): listed by NeuronChatDB; Neurotransmitter
AGT (Angiotensinogen): listed by NicheNet v1; predicted
ANXA1 (Annexin A1): listed by NicheNet v1; predicted
APLN (Apelin): listed by NicheNet v1; predicted
APP (Amyloid-beta precursor protein): listed by NicheNet v1; predicted
Acepromazine: listed by MetaLinksDB; metabolite binding; score 800; metabolite inhibition
Acetaldehyde: listed by MetaLinksDB; metabolite binding; score 322
Acetylcholine: listed by MetaLinksDB; metabolite activation; score 948
Adenosine: listed by MetaLinksDB; metabolite binding; score 935
Alfentanil: listed by MetaLinksDB; metabolite binding; score 273
Amitriptyline: listed by MetaLinksDB; metabolite binding; score 988; metabolite inhibition
Amoxapine: listed by MetaLinksDB; metabolite binding; score 905; metabolite inhibition
Amphetamine: listed by MetaLinksDB; metabolite binding; score 590
Anandamide: listed by MetaLinksDB; metabolite binding; score 294
C3 (Complement C3): listed by NicheNet v1; predicted
C5 (Complement C5): listed by NicheNet v1; predicted
CCL19 (C-C motif chemokine 19): listed by NicheNet v1; predicted
CCL20 (C-C motif chemokine 20): listed by NicheNet v1; predicted
CCL21 (C-C motif chemokine 21): listed by NicheNet v1; predicted
CCL25 (C-C motif chemokine 25): listed by NicheNet v1; predicted
CCL27 (C-C motif chemokine 27): listed by NicheNet v1; predicted
CCL28 (C-C motif chemokine 28): listed by NicheNet v1; predicted
CCL5 (C-C motif chemokine 5): listed by NicheNet v1; predicted
CORT (Cortistatin): listed by NicheNet v1; predicted
CXCL10 (C-X-C motif chemokine 10): listed by NicheNet v1; predicted
CXCL11 (C-X-C motif chemokine 11): listed by NicheNet v1; predicted
CXCL12 (Stromal cell-derived factor 1): listed by NicheNet v1; predicted
CXCL13 (C-X-C motif chemokine 13): listed by NicheNet v1; predicted
CXCL16 (C-X-C motif chemokine 16): listed by NicheNet v1; predicted
CXCL2 (C-X-C motif chemokine 2): listed by NicheNet v1; predicted
CXCL3 (C-X-C motif chemokine 3): listed by NicheNet v1; predicted
CXCL5 (C-X-C motif chemokine 5): listed by NicheNet v1; predicted
CXCL6 (C-X-C motif chemokine 6): listed by NicheNet v1; predicted
CXCL9 (C-X-C motif chemokine 9): listed by NicheNet v1; predicted
Calcium: listed by MetaLinksDB; metabolite activation; score 900
Carvedilol: listed by MetaLinksDB; metabolite pred_bind; score 750; metabolite binding
Chlorpromazine: listed by MetaLinksDB; metabolite binding; score 947; metabolite inhibition
Ciprofloxacin: listed by MetaLinksDB; metabolite binding; score 282
Clenbuterol: listed by MetaLinksDB; metabolite binding; score 276
Cyclohexylamine: listed by MetaLinksDB; metabolite binding; score 307
D-Mannose: listed by MetaLinksDB; metabolite binding; score 322
Desipramine: listed by MetaLinksDB; metabolite binding; score 960
Dopamine: listed by MetaLinksDB; metabolite activation; metabolite binding; score 979
Doxepin: listed by MetaLinksDB; metabolite binding; score 800; metabolite inhibition
GABRB2 (Gamma-aminobutyric acid receptor subunit beta-2): listed by Cellinker (via LIANA)
GAL (Galanin peptides): listed by NicheNet v1; predicted
GNAI1 (Guanine nucleotide-binding protein G(i) subunit alpha-1): listed by Cellinker (via LIANA)
GNAI2 (Guanine nucleotide-binding protein G(i) subunit alpha-2): listed by Cellinker (via LIANA)
GNAI3 (Guanine nucleotide-binding protein G(i) subunit alpha-3): listed by Cellinker (via LIANA)
GPR26 (G protein-coupled receptor 26): listed by Cellinker (via LIANA)
Glycine: listed by MetaLinksDB; metabolite binding; score 350
HEBP1 (Heme-binding protein 1): listed by NicheNet v1; predicted
HTR1B (5-hydroxytryptamine receptor 1B): listed by Cellinker (via LIANA)
HTR1D (5-hydroxytryptamine receptor 1D): listed by Cellinker (via LIANA)
Histamine: listed by MetaLinksDB; metabolite binding; score 951; metabolite activation
INSL5 (Insulin-like peptide INSL5): listed by NicheNet v1; predicted
KNG1 (Kininogen-1): listed by NicheNet v1; predicted
MG(0:0/20:4(5Z,8Z,11Z,14Z)/0:0): listed by MetaLinksDB; metabolite binding; score 910
NMS (Neuromedin-S): listed by NicheNet v1; predicted
NMU (Neuromedin-U): listed by NicheNet v1; predicted
NPB (Neuropeptide B): listed by NicheNet v1; predicted
NPW (Neuropeptide W): listed by NicheNet v1; predicted
NPY (Pro-neuropeptide Y): listed by NicheNet v1; predicted
Norepinephrine: listed by MetaLinksDB; metabolite binding; score 963
Nortriptyline: listed by MetaLinksDB; metabolite binding; score 931; metabolite inhibition
Oxymetazoline: listed by MetaLinksDB; metabolite binding; score 836
PA(16:0/16:0): listed by MetaLinksDB; metabolite binding; score 322
PDYN (Proenkephalin-B): listed by NicheNet v1; predicted
PE(16:0/16:0): listed by MetaLinksDB; metabolite binding; score 322
PENK (Proenkephalin-A): listed by NicheNet v1; predicted
PF4 (Platelet factor 4): listed by NicheNet v1; predicted
PMCH (Pro-MCH): listed by NicheNet v1; predicted
PNOC (Prepronociceptin): listed by NicheNet v1; predicted
POMC (Pro-opiomelanocortin): listed by NicheNet v1; predicted
PPBP (Platelet basic protein): listed by NicheNet v1; predicted
PPY (Pancreatic polypeptide prohormone): listed by NicheNet v1; predicted
PYY (Peptide YY): listed by NicheNet v1; predicted
Palmitic acid: listed by MetaLinksDB; metabolite binding; score 467; metabolite activation
Penbutolol: listed by MetaLinksDB; metabolite binding; score 926; metabolite inhibition
Pipotiazine: listed by MetaLinksDB; metabolite binding; score 800; metabolite inhibition
Polyoxyethylene 40 monostearate: listed by MetaLinksDB; metabolite binding; score 287
Prazosin: listed by MetaLinksDB; metabolite binding; score 572
Propane: listed by MetaLinksDB; metabolite binding; score 625; score 624
Prostaglandin E1: listed by MetaLinksDB; metabolite binding; score 271
Prostaglandin E2: listed by MetaLinksDB; metabolite binding; score 928
RLN3 (Relaxin-3): listed by NicheNet v1; predicted
Retinal: listed by MetaLinksDB; metabolite binding; score 322
S1PR1 (Sphingosine 1-phosphate receptor 1): listed by Cellinker (via LIANA)
S1PR3 (Sphingosine 1-phosphate receptor 3): listed by Cellinker (via LIANA)
SAA1 (Serum amyloid A-1 protein): listed by NicheNet v1; predicted
SLC18A1+TPH1: listed by OmniPath ligrecextra; PMID 23328530
SLC18A1+TPH2: listed by OmniPath ligrecextra; PMID 23328530
SLC18A2+TPH1: listed by OmniPath ligrecextra; PMID 23328530
SLC18A2+TPH2: listed by OmniPath ligrecextra; PMID 23328530
SLC6A4+TPH1: listed by OmniPath ligrecextra; PMID 23328530
SLC6A4+TPH2: listed by OmniPath ligrecextra; PMID 23328530
SST (Somatostatin): listed by NicheNet v1; predicted
Saquinavir: listed by MetaLinksDB; metabolite binding; score 234
SerotoninDopamin (made or released through DDC): listed by CellPhoneDB v5; Signaling by Serotonin/Dopamine; ligand-receptor
TPH1+SLC18A1: listed by CellChatDB v2; 5-HT signalling; non-protein signaling; PMID 23328530
TPH1+SLC18A2: listed by CellChatDB v2; 5-HT signalling; non-protein signaling; PMID 23328530
TPH1+SLC6A4: listed by CellChatDB v2; 5-HT signalling; non-protein signaling; PMID 23328530
TPH2+SLC18A1: listed by CellChatDB v2; 5-HT signalling; non-protein signaling; PMID 23328530
TPH2+SLC18A2: listed by CellChatDB v2; 5-HT signalling; non-protein signaling; PMID 23328530
TPH2+SLC6A4: listed by CellChatDB v2; 5-HT signalling; non-protein signaling; PMID 23328530
Tamsulosin: listed by MetaLinksDB; metabolite binding; score 834
Thioproperazine: listed by MetaLinksDB; metabolite binding; score 850; metabolite inhibition
Thymidine: listed by MetaLinksDB; metabolite binding; score 205
Trazodone: listed by MetaLinksDB; metabolite binding; score 981; metabolite activation
Trehalose: listed by MetaLinksDB; metabolite binding; score 322
Valsartan: listed by MetaLinksDB; metabolite binding; score 417; metabolite activation
Xylometazoline: listed by MetaLinksDB; metabolite binding; score 548
beta-Ionone: listed by MetaLinksDB; metabolite binding; score 322